Possible Homo sapiens genes, matched automatically to the figure's text: TEAD1, TEAD2, TEAD4, TEAD3, CXCL1, CCL2, CXCL5, CXCR2

Caption: Hippo signaling in tumor immunity. YAP/TAZ promotes the transcription of target genes, and its products include regulatory factors and receptors, which can promote the polarization of immune cells, recruit and enhance the stability of YAP/TAZ-TEAD complex, and finally inhibit the activity of CTLs. CTLs can be restarted by blocking the binding of receptor ligands. The solid arrow represents promotion, the solid dot represents inhibition.
Paper: The Hippo Signaling Pathway: The Trader of Tumor Microenvironment. Duo Yang, et al. Front Oncol. 2021;11:772134. PMC8632547, F3
Pathway figure: Hippo Signaling Pathway: The Trader of Tumor Microenvironment
